# A47934
KEGG compound C12016
Also called: Antibiotic A 47934

## Properties
- Formula: C58H44Cl3N7O21S
- Exact mass: 1311.1377
- Mol weight: 1313.42
- Sequence: 0 D-Hpg  1 D-Tyr  2 Dpg  3 D-Hpg  4 D-Hpg  5 beta-OHTyr  6 Dpg
- Type: NRP
- Organism: Streptomyces toyocaensis
- Gene: 0-1 staA [UP:Q8KLL3]; 2 staB [UP:Q8KLL4]; 3-5 staC [UP:Q8KLL5]; 6 staD [UP:Q8KLL6]

## Reactions
- 3'-Phosphoadenylyl sulfate + Desulfo-A47934 <=> Adenosine 3',5'-bisphosphate + A47934 (R10655, EC 2.8.2.36)

## Comment
- 5 beta-OHTyr is beta-Hydroxytyrosine, betaHT

## Cross-references
- CAS: 90039-80-8
- PubChem: 14173
- ChEBI: 213238 29505
- KNApSAcK: C00017818
- NIKKAJI: J1.295.433F
